Pathway: lipoprotein biosynthesis (signal peptide cleavage)
Organism: Bacillus thuringiensis subsp. konkukian (strain 97-27)

Class: Protein modification

Member: Lipoprotein signal peptidase, gene lspA (BT9727_3635), UniProt Q6HES1, EC 3.4.23.36
  Release of signal peptides from bacterial membrane prolipoproteins. Hydrolyzes -Xaa-Yaa-Zaa-|-(S,diacylglyceryl)Cys-, in which Xaa is hydrophobic (preferably Leu), and Yaa (Ala or Ser) and Zaa (Gly or Ala) have small, neutral side chains.
  Location: Cell membrane; Multi-pass membrane protein
  Function: This protein specifically catalyzes the removal of signal peptides from prolipoproteins.
  Evidence for the pathway: by sequence model
